A mathematical model

Component R_des
  values: R_des = 0.1 micromolar
  d(R_des)/dtime = K_plus * C_cyto^n_i * 1 * (1 - R_des) / (1 + (C_cyto / K_act)^n_a) * 1 - K_minus * R_des
Component C_cyto
  values: C_cyto = 0.1 micromolar
  d(C_cyto)/dtime = K_1 * 1 * (b * 1 + I_ra * 1) * (Ca_tot - C_cyto * (alpha + 1)) * 1 - V_MP * C_cyto^n_p / (K_p^n_p + C_cyto^n_p) * 1
Component I_ra
  I_ra = I_rable * 1 / (1 + (K_act / C_cyto)^n_a)
Component I_rable
  I_rable = (1 - R_des) * IP3 / (K_IP + IP3)
Component IP3
  values: IP3 = 0.1 micromolar
  d(IP3)/dtime = (V_PLC - V_3K - V_5P) / 1
Component V_PLC
  V_PLC = gamma * V_plc * 1
Component V_3K
  V_3K = V_k * IP3 / (K_k + IP3) * C_cyto^n_d / (K_d^n_d + C_cyto^n_d) * 1
Component V_5P
  V_5P = V_p1 * 1 * IP3 / (K_p1 * (1 + IP4 / K_p2) + IP3)
Component IP4
  values: IP4 = 0.1 micromolar
  d(IP4)/dtime = (V_3K - V_15P) * 1 - k * IP4
Component V_15P
  V_15P = V_p2 * 1 * IP4 / (K_p2 * (1 + IP3 / K_p1) + IP4)
Component model_parameters
  values: V_plc = 1.3 micromolar per second, V_k = 0.5 micromolar per second, K_k = 1 micromolar, K_d = 0.3 micromolar, n_d = 2, V_p1 = 5 micromolar per second, K_p1 = 10 micromolar, V_p2 = 0.2 micromolar per second, K_p2 = 2 micromolar, k = 0.01 per second, gamma = 0.2, alpha = 0.1, Ca_tot = 80 micromolar, V_MP = 4 micromolar per second, K_p = 0.35 micromolar, n_p = 2, K_act = 0.56 micromolar, K_inh = 0.15 micromolar, n_a = 3, n_i = 4, K_minus = 0.5 per second, b = 0.0007 per second, K_1 = 2.57 per second, K_IP = 1 micromolar
  K_plus = K_minus / K_inh^n_i

This is dupont_erneux_1997 (CellML model, repository ModelEngineering/ExplorerSB).

Publication: PMID 9448939